A compound

[Properties]
  Formula: C14H15N3
  Exact mass: 225.1266
  Mol weight: 225.29

[Classification]
  Pesticides > Pesticides > Fungicides > Pyrimidine fungicides

This compound is Cyprodinil.
KEGG compound C10914

[Cross-references]
  CAS: 121552-61-2
  PubChem: 13097
  NIKKAJI: J682.437D
